# TSPY1
Type: protein
Organism: Homo sapiens
Identifier: Q01534
Protein name: Testis-specific Y-encoded protein 1

Curated causal relations that act on it:
1. CSNK2A1 (Casein kinase II subunit alpha) up-regulates the activity of TSPY1 by phosphorylation at Thr300 (PPEEGTEtSGDSQLL).
  Evidence (PMID 16426576; in vitro): CK2-dependent C-terminal phosphorylation at T300 directs the nuclear transport of TSPY protein